MNXR202138: 5-dehydro-6-demethoxyfumagillol,2-oxoglutarate:oxygen oxidoreductase (6-hydroxylating)

Reaction: 2-oxoglutarate + 5-dehydro-6-demethoxyfumagillol + O2 = 5-dehydro-6-demethoxy-6-hydroxyfumagillol + CO2 + succinate
Mass and charge balanced.
EC numbers: 1.14.11.82 (5-dehydro-6-demethoxyfumagillol dioxygenase)

The same reaction in each source database:
- KEGG R13122 (5-dehydro-6-demethoxyfumagillol,2-oxoglutarate:oxygen oxidoreductase (6-hydroxylating)): 5-Dehydro-6-demethoxyfumagillol + 2-Oxoglutarate + Oxygen <=> 5-Dehydro-6-demethoxy-6-hydroxyfumagillol + Succinate + CO2
- MetaCyc RXN-23553: 5-dehydro-6-demethoxyfumagillol + dioxygen + 2-oxoglutarate => 5-dehydro-6-demethoxy-6-hydroxyfumagillol + succinate + CO2
- Rhea 74635: 5-dehydro-6-demethoxyfumagillol + 2-oxoglutarate + O2 = 5-dehydro-6-demethoxy-6-hydroxyfumagillol + succinate + CO2
